A compound

[Properties]
- Formula: C47H76N7O17P3S
- Exact mass: 1135.4231
- Mol weight: 1136.13

[Pathways]
- Biosynthesis of unsaturated fatty acids (map01040)
- Fatty acid metabolism (map01212)

[Classification]
- Lipids > FA  Fatty acyls > FA07 Fatty esters > FA0705 Fatty acyl CoAs

This compound is (8Z,11Z,14Z,17Z,20Z)-Hexacosapentaenoyl-CoA.
KEGG compound C21965

[Cross-references]
- PubChem: 376218998
